Reaction: UDP + G00704 = UDP-N-acetyl-D-galactosamine + G05309
Not balanced or not checked.
Compounds:
- UDP (MNXM1102130; keggG:G10619)
- G00704 (MNXM13327; keggG:G00704)
- UDP-N-acetyl-D-galactosamine (MNXM730213; keggG:G10611)
- G05309 (MNXM9254; keggG:G05309)

The same reaction in each source database:
- KEGG: UDP-N-acetyl-D-galactosamine + G05309 <=> UDP + G00704

Names: N-acetyl-beta-glucosaminyl-glycoprotein 4-beta-N-acetylgalactosaminyltransferase
EC numbers: 2.4.1.244 (N-acetyl-beta-glucosaminyl-glycoprotein 4-beta-N-acetylgalactosaminyltransferase)
Source identifiers: KEGG R07611
MetaNetX MNXR111214
